(22R,23R)-22,23-dihydroxycampesterol + reduced [NADPH--hemoprotein reductase] + O2 = (22R,23R)-22,23-dihydroxycampest-4-en-3-one + oxidized [NADPH--hemoprotein reductase] + 2 H2O + H(+)
Rhea reaction RHEA:69979

Left side:
- (22R,23R)-22,23-dihydroxycampesterol: CHEBI:80401; formula C28H48O3, charge 0; SMILES CC(C)[C@H](C)[C@@H](O)[C@H](O)[C@@H](C)[C@H]1CC[C@H]2[C@@H]3CC=C4C[C@@H](O)CC[C@]4(C)[C@H]3CC[C@]12C
- reduced [NADPH--hemoprotein reductase]: GENERIC:11964; reactive part FMNH2 (CHEBI:57618)
- O2 [dioxygen]: CHEBI:15379; formula O2, charge 0; SMILES O=O
Right side:
- (22R,23R)-22,23-dihydroxycampest-4-en-3-one: CHEBI:80402; formula C28H46O3, charge 0; SMILES CC(C)[C@H](C)[C@@H](O)[C@H](O)[C@@H](C)[C@H]1CC[C@H]2[C@@H]3CCC4=CC(=O)CC[C@]4(C)[C@H]3CC[C@]12C
- oxidized [NADPH--hemoprotein reductase]: GENERIC:11965; reactive part FMN (CHEBI:58210)
- H(+) [hydron]: CHEBI:15378; formula H, charge 1; SMILES [H+]
- 2 x H2O [water]: CHEBI:15377; formula H2O, charge 0; SMILES O
Reaction SMILES (left to right): [H][C@@]12C/C=C3/C[C@@H](O)CC[C@]3(C)[C@@]1([H])CC[C@@]1(C)[C@@]2([H])CC[C@]1([H])[C@H](C)[C@@H](O)[C@H](O)[C@@H](C)C(C)C.CC1=C(C)C=C2C(=C1)NC1=C(NC(=O)NC1=O)N2C[C@H](O)[C@H](O)[C@H](O)COP(=O)([O-])[O-].O=O>>[H][C@@]12CC/C3=C/C(=O)CC[C@]3(C)[C@@]1([H])CC[C@@]1(C)[C@@]2([H])CC[C@]1([H])[C@H](C)[C@@H](O)[C@H](O)[C@@H](C)C(C)C.CC1=C(C)C=C2C(=C1)/N=C1/C(=O)[N-]C(=O)N=C1N2C[C@H](O)[C@H](O)[C@H](O)COP(=O)([O-])[O-].[H]O[H].[H]O[H].[H+]
Status: approved, chemically balanced.
Cross-references: MetaCyc RXN-11533

Enzymes curated in Swiss-Prot (1 proteins, 1 organisms):
- Arabidopsis thaliana (Mouse-ear cress): CYP90A1, 3beta,22alpha-dihydroxysteroid 3-dehydrogenase (Q42569; physiological direction left-to-right; experimental; PMID:22822057)

Literature: PMID:22822057
